Caption: Without Penicillium digitatum infection, fengycin induced the expression of key genes in ethylene (ET) signaling pathway. Iturin A could induce the ET key gene and chitinase (CHI) gene (jasmonic acid, JA/ET responsive gene) and the proteins; auxin-responsive protein IAA16-like and NAC domain-containing protein 21/22-like functioning in auxin signaling pathway. Surfactin also elicited the expression of CHI gene and a protein involves in auxin signaling pathway resulting in activation of induced systemic resistance (ISR) for plant resistance. In P. digitatum infected treatments, fengycin and surfactin showed ability to trigger CHI gene and lipoxygenase (LOX) genes, respectively. While iturin A stimulated the expression of ET key genes and CHI genes. Moreover, iturin A could attached to 12-oxophytodienoate reductase 2 which is involved in the oxylipin biosynthetic process resulting in ISR activation via JA signaling pathway for plant resistance. (Arrows in green, responding to fengycin treatment; orange, responding to iturin A treatment; blue, responding to surfactin treatment; black, activating ISR pathway and plant defense).
Paper: Targeted transcriptional and proteomic studies explicate specific roles of Bacillus subtilis iturin A, fengycin, and surfactin on elicitation of defensive systems in mandarin fruit during stress. Paiboon Tunsagool, et al. PLoS One. 2019;14(5):e0217202. PMC6532888, F7
Pathway figure: CLPs to induce ISR pathway in postharvest mandarin fruit
